Relations of Homo sapiens RAMP1 in Comparative Toxicogenomics Database, through Pathway Commons
This database curates links between chemicals and genes. Its gene-to-gene pairs are inferred by rule, often only because both genes are linked to the same chemical, so the cited papers may not show a direct effect.

RAMP1 has its expression controlled by INS [PMID 28628672]; NOG [PMID 27188386]; PPARA [PMID 19710929].
RAMP1 is affected by 1-nitropyrene [PMID 19041380]; 17beta-estradiol [PMID 15598610, 22574217]; 2,3,7,8-tetrachlorodibenzodioxine [PMID 20106945, 21632981, 26232522, 32109520]; 3-isobutyl-1-methyl-7H-xanthine [PMID 28628672]; 4,4'-sulfonyldiphenol [PMID 28628672]; 5-fluorouracil [PMID 15352031]; Aflatoxin B2 alpha [PMID 30157460]; Arsenic [PMID 25304211]; CGP 52608 [PMID 28238834]; Copper [PMID 20971185]; T-2 toxin [PMID 31299295, 31863870]; aflatoxin B1 [PMID 27153756]; atrazine [PMID 22378314]; benzo[a]pyrene [PMID 22228805, 22316170, 27901495]; benzo[e]pyrene [PMID 30157460]; bis(2-ethylhexyl) phthalate [PMID 31163220]; bisphenol A [PMID 25047013, 28628672, 31601247]; cadmium atom [PMID 24376830]; cadmium dichloride [PMID 26472689]; calcitriol [PMID 21592394]; curcumin [PMID 17198877]; cyclophosphamide [PMID 17403535]; cytarabine [PMID 21198554]; deoxynivalenol [PMID 31863870, 35307453]; dexamethasone [PMID 25047013, 28628672].
RAMP1 is affected by dorsomorphin [PMID 27188386]; doxorubicin [PMID 29803840]; fonofos [PMID 22847954]; indometacin [PMID 28628672]; menadione [PMID 20044591]; methapyrilene [PMID 30157460]; methotrexate [PMID 17400583]; nickel sulfate [PMID 16780908]; parathion [PMID 22847954]; phenylmercury acetate [PMID 27188386]; pirinixic acid [PMID 19710929]; quercetin [PMID 21632981]; sunitinib [PMID 31533062]; temozolomide [PMID 31758290]; terbufos [PMID 22847954]; testosterone [PMID 21592394]; thapsigargin [PMID 22378314]; triclosan [PMID 30510588]; tunicamycin [PMID 22378314]; valproic acid [PMID 27188386, 29154799].
RAMP1 is in a complex with RORA.